Pathway figure: Proposed regulatory mechanism of protein tyrosine phosphatases in C
Paper: Distinct and Redundant Roles of Protein Tyrosine Phosphatases Ptp1 and Ptp2 in Governing the Differentiation and Pathogenicity of Cryptococcus neoformans. Kyung-Tae Lee, et al. Eukaryot Cell. 2014 Jun;13(6):796-812. PMC4054275, FIG 11
Text mining of the figure suggests these Homo sapiens genes: ERG, TF, ATF1

Caption: Proposed regulatory mechanism of protein tyrosine phosphatases in C. neoformans. Both PTP1 and PTP2 were strongly induced in response to environmental stresses in a Hog1-dependent manner, partly through the Atf1 transcription factor. Ptp1 and Ptp2 localized to both the cytoplasm and the nucleus, with greater enrichment in the nucleus. Both PTPs appeared to have a Hog1-anchoring function. Ptp2 was a major negative-feedback regulator of Hog1 and controlled stress responses, virulence factor productions (melanin, capsule, and urease), and sexual differentiation. However, Ptp2 may also be involved in other signaling pathways, which controlled susceptibilities to heavy metal, flucytosine, and H2O2. In contrast, Ptp1 played minor roles in the HOG pathway and also controlled the filamentation process during mating of C. neoformans in a Hog1-independent manner.
